# Metallo-beta-lactamase superfamily, RNA-metabolizing metallo-beta-lactamase-like
Organism: Homo sapiens
Source: UniProt family, family

Members (4):
1. CPSF2, CPSF3, INTS11, INTS9